MNXR203306: reaction in the MetaNetX namespace

Reaction: CO2 (MNXM13) + decarboxy 3-dehydropresphingofungin (MNXM1411856) = 3-oxopresphingofungin (MNXM1411853) + 2 H(+) (MNXM1)
Mass and charge balanced.
Compounds:
- CO2 (MNXM13; chebi:16526), CO2, charge 0, SMILES O=C=O
- decarboxy 3-dehydropresphingofungin (MNXM1411856; chebi:231809), C19H36NO2, charge 1, SMILES CCCCCCC/C=C/CCCC/C=C/[C@H](O)CC(=O)C[NH3+]
- 3-oxopresphingofungin (MNXM1411853; chebi:231804), C20H34NO4, charge -1, SMILES CCCCCCC/C=C/CCCC/C=C/[C@H](O)CC(=O)[C@H](N)C(=O)[O-]
- H(+) (MNXM1; mnx:PROTON), H, charge 1, SMILES [H+]

The same reaction in each source database:
- MetaCyc RXN-24028: 3-dehydropresphingofungin + H+ => decarboxy-3-dehydropresphingofungin + CO2
- Rhea 81155: 3-oxopresphingofungin + 2 H(+) = decarboxy 3-dehydropresphingofungin + CO2
